Regulon: Lysine regulon
Organism: Leuconostoc mesenteroides subsp. mesenteroides ATCC 8293
Source: RegPrecise 3
Regulator type: RNA regulatory element
Size: 8 genes in 3 operons
Method: comparative genomics reconstruction; positions are relative to the first gene's start codon
Biological process: Lysine biosynthesis
Effector: Lysine
Regulator family: RF00168
Regulog: Lysine - Lactobacillaceae

Regulated operons:
- dapX-asd. Element: TAAGAATCATAGAGG... at -267 (score 72.7). Genes: dapX (LEUM_1941): Diaminopimelate epimerase alternative form predicted for S.aureus (EC 5.1.1.7); asd (LEUM_1940): Aspartate-semialdehyde dehydrogenase (EC 1.2.1.11).
- lysP. Element: ATATTGTCAAAGAGG... at -242 (score 89.1). Genes: lysP (LEUM_1849): Lysine-specific permease.
- lysA-dapD-dapL-dapA-dapB. Element: TTTCACATAGAGGTC... at -251 (score 78.3). Genes: lysA (LEUM_0667): Diaminopimelate decarboxylase (EC 4.1.1.20); dapD (LEUM_0668): 2,3,4,5-tetrahydropyridine-2,6-dicarboxylate N-acetyltransferase (EC 2.3.1.89); dapL (LEUM_0669): N-acetyl-L,L-diaminopimelate deacetylase (EC 3.5.1.47); dapA (LEUM_0670): Dihydrodipicolinate synthase (EC 4.2.1.52); dapB (LEUM_0671): Dihydrodipicolinate reductase (EC 1.3.1.26).
